Reaction: (6R)-10-formyltetrahydrofolate + L-methionyl-tRNAfmet = (6S)-5,6,7,8-tetrahydrofolate + an N-formyl-L-methionyl-[initiator tRNAmet]
Not balanced or not checked.

The same reaction in each source database:
- ModelSEED: 10-Formyltetrahydrofolate + L-methionyl-tRNAfmet = H+ + Tetrahydrofolate + N-formyl-L-methionyl-tRNAfmet

Names: methionyl-transfer RNA transformylase; 10-formyltetrahydrofolate:L-methionyl-tRNA N-formyltransferase; METHIONYL-TRNA-FORMYLTRANSFERASE-RXN.c; N10-formyltetrahydrofolic-methionyl-transfer ribonucleic transformylase; formylmethionyl-transfer ribonucleic synthetase; methionyl ribonucleic formyltransferase; methionyl-tRNA Met formyltransferase; methionyl-tRNA formyltransferase; methionyl-tRNA transformylase; methionyl-transfer ribonucleate methyltransferase; methionyl-transfer ribonucleic transformylase
EC numbers: 2.1.2.9 (methionyl-tRNA formyltransferase)
Source identifiers: ModelSEED rxn20195
MetaNetX MNXR175570
